ALKBH6 (Homo sapiens): relations recorded in Comparative Toxicogenomics Database

ALKBH6 is affected by benzo[a]pyrene [PMID 27901495]; disodium selenite [PMID 18175754]; doxorubicin [PMID 29803840]; methyl methanesulfonate [PMID 23649840]; sunitinib [PMID 31533062]; urethane [PMID 28818685]; valproic acid [PMID 23179753].